Dimethylallyl diphosphate biosynthesis in Bacteroides fragilis (strain YCH46)

Class: Isoprenoid biosynthesis

Sub-pathway: dimethylallyl diphosphate from (2E)-4-hydroxy-3-methylbutenyl diphosphate
Step 1 of 1: 4-hydroxy-3-methylbut-2-enyl diphosphate reductase, gene ispH (BF3748), UniProt Q64PU1, EC 1.17.7.4
  isopentenyl diphosphate + 2 oxidized [2Fe-2S]-[ferredoxin] + H2O = (2E)-4-hydroxy-3-methylbut-2-enyl diphosphate + 2 reduced [2Fe-2S]-[ferredoxin] + 2 H(+) [RHEA:24488]
  dimethylallyl diphosphate + 2 oxidized [2Fe-2S]-[ferredoxin] + H2O = (2E)-4-hydroxy-3-methylbut-2-enyl diphosphate + 2 reduced [2Fe-2S]-[ferredoxin] + 2 H(+) [RHEA:24825]
  Cofactors: [4Fe-4S] cluster
  Evidence for the pathway: by sequence model
